17-[[3-(1-Pyrrolidinyl)propyl]imino]androst-5-en-3beta-ol acetate
KEGG compound C14928

Properties:
Formula: C28H44N2O2
Exact mass: 440.3403
Mol weight: 440.66

Cross-references:
PubChem: 17395926
ChEBI: 79453
NIKKAJI: J2.790.729F
